MNXR184162: amylo-alpha-1,6-glucosidase

Reaction: a alpha-limit dextrin with short branches + H2O = D-glucose + a debranched alpha-limit dextrin
Not balanced or not checked.
Compounds:
- a alpha-limit dextrin with short branches (MNXM13195; metacycM:Truncated-Limit-Dextrins), C72H120O61*2, charge 0, SMILES [*]OC1O[C@H](CO)[C@@H](O[C@H]2O[C@H](CO[C@H]3O[C@H](CO)[C@@H](O)[C@H](O)[C@H]3O)[C@@H](O[C@H]3O[C@H](CO)[C@@H](O[C@H]4O[C@H](CO)[C@@H](O[C@H]5O[C@H](CO)[C@@H](O[C@H]6O[C@H](CO)[C@@H](O[C@H]7O[C@H](CO)[C@@H](O[C@H]8O[C@H](CO)[C@@H](O[C@H]9O[C@H](CO[C@H]%10O[C@H](CO)[C@@H](O)[C@H](O)[C@H]%10O)[C@@H](O[C@H]%10O[C@H](CO)[C@@H](O[*])[C@H](O)[C@H]%10O)[C@H](O)[C@H]9O)[C@H](O)[C@H]8O)[C@H](O)[C@H]7O)[C@H](O)[C@H]6O)[C@H](O)[C@H]5O)[C@H](O)[C@H]4O)[C@H](O)[C@H]3O)[C@H](O)[C@H]2O)[C@H](O)[C@H]1O
- H2O (WATER; mnx:WATER), H2O, charge 0, SMILES [H]O[H]
- D-glucose (MNXM1364061; chebi:4167), C6H12O6, charge 0, SMILES OC[C@H]1OC(O)[C@H](O)[C@@H](O)[C@@H]1O
- a debranched alpha-limit dextrin (MNXM7206; metacycM:CPD0-1027), C60H100O51*2, charge 0, SMILES [*]OC1O[C@H](CO)[C@@H](O[C@H]2O[C@H](CO)[C@@H](O[C@H]3O[C@H](CO)[C@@H](O[C@H]4O[C@H](CO)[C@@H](O[C@H]5O[C@H](CO)[C@@H](O[C@H]6O[C@H](CO)[C@@H](O[C@H]7O[C@H](CO)[C@@H](O[C@H]8O[C@H](CO)[C@@H](O[C@H]9O[C@H](CO)[C@@H](O[C@H]%10O[C@H](CO)[C@@H](O[*])[C@H](O)[C@H]%10O)[C@H](O)[C@H]9O)[C@H](O)[C@H]8O)[C@H](O)[C@H]7O)[C@H](O)[C@H]6O)[C@H](O)[C@H]5O)[C@H](O)[C@H]4O)[C@H](O)[C@H]3O)[C@H](O)[C@H]2O)[C@H](O)[C@H]1O
EC numbers: 3.2.1.33 (amylo-alpha-1,6-glucosidase)

The same reaction in each source database:
- ModelSEED rxn41637: H2O + Truncated-Limit-Dextrins = D-Glucose + CPD0-1027
